Relations of Homo sapiens MAGEA1 in Comparative Toxicogenomics Database, through Pathway Commons
Pathway Commons computed the links between genes from records about chemicals. Many just mean that two genes share a chemical or a treatment in the cited papers.

MAGEA1 has its state changed by CXCL8 [PMID 25435355, 28238931]; HSPA1A [PMID 25435355, 31730894].
MAGEA1 is affected by 5-aza-2'-deoxycytidine [PMID 17686055, 17925555, 17957795, 18240144, 18791715, 19259094 and 5 more]; 5-azacytidine [PMID 17686055]; CGP 52608 [PMID 28238834]; belinostat [PMID 19259094]; benzo[a]pyrene [PMID 25435355, 27901495]; bisphenol A [PMID 31601247]; butanal [PMID 26079696]; cadmium atom [PMID 35301059]; hydroxyurea [PMID 17686055]; paracetamol [PMID 26690555]; temozolomide [PMID 31758290]; vemurafenib [PMID 26640592].
MAGEA1 is in a complex with RORA.